Pathway figure: Escherichia coli segments its controls on carbon‐dependent gene expression into global and specific regulations
Paper: Escherichia coli segments its controls on carbon‐dependent gene expression into global and specific regulations. Qing Pan, et al. Microb Biotechnol. 2021 May;14(3):1084-1106. PMC8085971, F5

Caption: The expanded regulatory interactions of Cra in E. coli, based on the function of 69 Cra directly regulatory genes.Cra‐activated genes were enriched in the TCA cycle, glyoxylate shunt, gluconeogenesis, catabolism of carbon substrates which generate intermediate metabolites going into the TCA cycle and the reaction consuming NAD + to generate NADH; Cra‐repressed genes were enriched in glycolysis, PTS, other degradation pathways generating intermediates that goes into the glycolysis pathway, Entner–Doudoroff (ED) pathway, amino acid biosynthesis and the reaction consuming NADH to generate NAD+. See Data .
